Circular RNAs: Key Regulators of Tumor Metabolic Reprogramming and Clinical Translation
Circular RNAs: Key Regulators of Tumor Metabolic Reprogramming and Clinical Translation. Yimao Wu, et al. Oncol Res. 2026;34(3). PMC12963675, F4

Mechanistic schematic of circRNA-mediated regulation of tumor metabolic reprogramming, encompassing glycolysis, lipid metabolism, and mitochondrial dynamics. CircRNAs regulate tumor metabolic reprogramming through three pathways: they act as competitive endogenous RNA (ceRNA) sponges for microRNA (miR) to affect hexokinase 2 (HK2)/lactate dehydrogenase A (LDHA), altering ATP and lactate levels, and directly bind enzymes to upregulate key glycolytic enzymes, promoting glucose conversion to pyruvate and then lactate to support glycolysis-dependent energy production. They also influence mitochondrial dynamics (fusion/fission) to regulate glycolysis and oxidative phosphorylation (OXPHOS), driving metabolic shifts. In lipid metabolism, circRNAs balance synthesis and degradation by spatially regulating mitochondrial lipid metabolism (pericentral vs. periportal regions), upregulating fatty acid synthase (FASN) to promote lipogenesis, and downregulating carnitine palmitoyltransferase 1A (CPT1A) to reduce fatty acid β-oxidation, meeting cancer cell growth demands. Additionally, genes such as zinc finger and BTB domain containing 7A (ZBTB7A) and mitotic arrest deficient 2 like 1 (MAD2L1) are involved in these regulatory networks

Candidate Homo sapiens genes, from OCR of the figure and alias matching: LDHA, HK2, FASN, MAD2L1
Candidate Mus musculus genes, from OCR of the figure and alias matching: oh, Ldha, Hk2, Fasn, Mad2l1
